Reactions and enzymes of one metabolic pathway
- no enzyme assigned: GTP + hydroxyl radical = 8-oxo-GTP + H2O
   note: natural substrates
   ids: MetaCyc RXN-11409
- no enzyme assigned: dGTP + hydroxyl radical = 8-oxo-dGTP + H2O
   note: natural substrates
   ids: MetaCyc RXN-11410
-  (EC 3.6.1); 8-oxo-dGTP diphosphatase (EC 3.6.1.55) [Escherichia coli K-12 mutT; Arabidopsis thaliana NUDT1; Bacillus subtilis subsp. subtilis str. 168 mutT, ytkD]; 2-hydroxy-dATP diphosphatase (EC 3.6.1.56) [Homo sapiens NUDT1; Mus musculus Nudt1; Saccharomyces cerevisiae S288C PCD1]: 8-oxo-GTP + H2O = 8-oxo-GMP + diphosphate
   note: natural substrates
   ids: MetaCyc RXN-11397; SABIO-RK 14971; BRENDA BS165300,BS420144,BS455131
- 8-oxo-dGTP diphosphatase (EC 3.6.1.55) [Escherichia coli K-12 mutT; Arabidopsis thaliana NUDT1; Bacillus subtilis subsp. subtilis str. 168 mutT, ytkD]; 2-hydroxy-dATP diphosphatase (EC 3.6.1.56) [Homo sapiens NUDT1; Mus musculus Nudt1; Saccharomyces cerevisiae S288C PCD1]; (d)CTP diphosphatase (EC 3.6.1.65) [Escherichia coli K-12 nudG]; ATP diphosphatase (EC 3.6.1.8) [Escherichia coli K-12 mazG]; nucleotide diphosphatase (EC 3.6.1.9) [Homo sapiens ASMTL, ENPP1, ENPP3, NUDT15; Mus musculus Enpp1, Enpp3, Nudt15; Saccharomyces cerevisiae S288C NPP1, NPP2, YOR111W; Escherichia coli K-12 yhdE, nudI; Bacillus subtilis subsp. subtilis str. 168 maf]: 8-oxo-dGTP + H2O = 8-oxo-dGMP + diphosphate
   note: natural substrates
   ids: MetaCyc RXN-11396; SABIO-RK 10417,13672; BRENDA BR49918,BS422712
Gene names in square brackets are Swiss-Prot proteins with that EC number.

Pathway: 8-oxo-(d)GTP detoxification I (MetaCyc pathway; reactions matched in BKMS-react)